DERL2: pathway-derived functional interactions
Reactome functional interaction network. Organism: Homo sapiens.

DERL2 acts on [catalysis, shared input] RPS27A, UBA52, UBB, UBC.
DERL2 is functionally linked, without direction, to [same complex, shared input] ERLEC1, OS9, SHH.
DERL2 is functionally linked, without direction, to [same complex] AMFR, MARCHF6, RNF103, RNF139, RNF185, RNF5, SEL1L, SYVN1, TRIM13, VCP.